# Rizatriptan (INN)
KEGG drug D08485
Also called: Maxalt (TN)

## Properties
  Formula: C15H19N5
  Exact mass: 269.1640
  Mol weight: 269.34

## Efficacy
  Antimigraine, Vasoconstrictor, Serotonin receptor agonist

## Targets
  HTR1B
  HTR1D

## Pathways of the targets
  Neuroactive ligand-receptor interaction (hsa04080)
  Serotonergic synapse (hsa04726)

## Class
  Analgesic
  DG01484  5-HT1B-receptor agonist
  DG01485  5-HT1D-receptor agonist
  DG01518  5-HT1B/1D-receptor agonist
  DG01943  Triptan

## Classification
  Anatomical Therapeutic Chemical (ATC) classification > N NERVOUS SYSTEM > N02 ANALGESICS > N02C ANTIMIGRAINE PREPARATIONS > N02CC Selective serotonin (5HT1) agonists > N02CC04 Rizatriptan
  Drug groups > Analgesic > DG01484  5-HT1B-receptor agonist > DG00838  Rizatriptan
  Drug groups > Analgesic > DG01485  5-HT1D-receptor agonist > DG00838  Rizatriptan
  Drug groups > Analgesic > DG01518  5-HT1B/1D-receptor agonist > DG00838  Rizatriptan
  Drug groups > Analgesic > DG01943  Triptan > DG00838  Rizatriptan
  Target-based classification of drugs > G Protein-coupled receptors > Rhodopsin family > Serotonin > HTR1B
  Target-based classification of drugs > G Protein-coupled receptors > Rhodopsin family > Serotonin > HTR1D

## Comment
  Sumatriptan derivative
  ATC code: N02CC04
  Chemical structure group: DG00838
  Product (DG00838): D00675<JP/US>

## Cross-references
  CAS: 144034-80-0
  PubChem: 96025171
  LigandBox: D08485
